Reaction: H+ + L-Cysteine + NADPH + O2 + 3-Indoleacetaldoxime <-> 2 H2O + NADP+ + S-(Indolylmethylthiohydroximoyl)-L-cysteine (SABIO-RK)
MetaNetX Reaction: MNXR172453

Arabidopsis thaliana: (methylsulfanyl)alkanaldoxime N-monooxygenase (EC 1.14.14.43), CYP83A1 (P48421). Source: The involvement of two p450 enzymes, CYP83B1 and CYP83A1, in auxin homeostasis and glucosinolate biosynthesis (PMID 11553739).
  - L-Cysteine + H+ + NADPH + 3-Indoleacetaldoxime + O2 => NADP+ + S-(Indolylmethylthiohydroximoyl)-L-cysteine + H2O; rate law Michaelis-Menten; recombinant; pH 7.6, 28 °C; concentration(3-Indoleacetaldoxime) 2e-07 to 7e-05 M, concentration(L-Cysteine) 0.05 M, concentration(NADPH) 0.0001 M, Km(3-Indoleacetaldoxime) 0.00015 ± 1.5e-05 M, kcat 2.333 ± 0.1667 s^-1, concentration(unknown compound) 2.2e-09 M
Arabidopsis thaliana: (methylsulfanyl)alkanaldoxime N-monooxygenase (EC 1.14.14.43), CYP83A1 (P48421). Source: CYP83A1 and CYP83B1, two nonredundant cytochrome P450 enzymes metabolizing oximes in the biosynthesis of glucosinolates in Arabidopsis (PMID 12970475).
  - 3-Indoleacetaldoxime + O2 + NADPH + L-Cysteine + H+ => NADP+ + S-(Indolylmethylthiohydroximoyl)-L-cysteine + H2O
Arabidopsis thaliana: aromatic aldoxime N-monooxygenase (EC 1.14.14.45), CYP83B1 (O65782). Source: CYP83B1, a Cytochrome P450 at the Metabolic Branch Point in Auxin and Indole Glucosinolate Biosynthesis in Arabidopsis (PMID 11158532).
  - 3-Indoleacetaldoxime + NADPH + O2 + L-Cysteine + H+ => H2O + NADP+ + S-(Indolylmethylthiohydroximoyl)-L-cysteine; rate law Michaelis-Menten; recombinant; pH 7.6, 28 °C; concentration(3-Indoleacetaldoxime) 2e-07 to 6e-05 M, kcat 0.8833 s^-1, Km(3-Indoleacetaldoxime) 3e-06 M, concentration(L-Cysteine) 0.05 M, concentration(unknown compound) 2.2e-09 M, concentration(NADPH) 0.0001 M
  - NADPH + 3-Indoleacetaldoxime + O2 + L-Cysteine + H+ => S-(Indolylmethylthiohydroximoyl)-L-cysteine + NADP+ + H2O; inhibited by Tryptamine
Arabidopsis thaliana: aromatic aldoxime N-monooxygenase (EC 1.14.14.45), CYP83B1 (O65782). Source: CYP83A1 and CYP83B1, two nonredundant cytochrome P450 enzymes metabolizing oximes in the biosynthesis of glucosinolates in Arabidopsis (PMID 12970475).
  - L-Cysteine + 3-Indoleacetaldoxime + H+ + NADPH + O2 => NADP+ + S-(Indolylmethylthiohydroximoyl)-L-cysteine + H2O